Pathway: protein lipoylation via endogenous pathway
Organism: Escherichia coli O7:K1 (strain IAI39 / ExPEC)

Class: Protein modification

Sub-pathway: protein N(6)-(lipoyl)lysine from octanoyl-[acyl-carrier-protein]
Step 1 of 2: Octanoyltransferase, gene lipB (ECIAI39_0605), UniProt B7NLY9, EC 2.3.1.181
  octanoyl-[ACP] + L-lysyl-[protein] = N(6)-octanoyl-L-lysyl-[protein] + holo-[ACP] + H(+) [RHEA:17665]
  Location: Cytoplasm
  Evidence for the pathway: by sequence model
Step 2 of 2: Lipoyl synthase, gene lipA (ECIAI39_0603), UniProt B7NLY7, EC 2.8.1.8
  [[Fe-S] cluster scaffold protein carrying a second [4Fe-4S](2+) cluster] + N(6)-octanoyl-L-lysyl-[protein] + 2 oxidized [2Fe-2S]-[ferredoxin] + 2 S-adenosyl-L-methionine + 4 H(+) = [[Fe-S] cluster scaffold protein] + N(6)-[(R)-dihydrolipoyl]-L-lysyl-[protein] + 4 Fe(3+) + 2 hydrogen sulfide + 2 5'-deoxyadenosine + 2 L-methionine + 2 reduced [2Fe-2S]-[ferredoxin] [RHEA:16585]
  Cofactors: [4Fe-4S] cluster
  Location: Cytoplasm
  Evidence for the pathway: by sequence model
